# HrcA regulon

Organism: Lactobacillus johnsonii NCC 533
Source: RegPrecise 3
Regulator type: Transcription factor
Regulation mode: repressor
Size: 10 genes in 6 operons
Method: comparative genomics reconstruction; positions are relative to the first gene's start codon

Regulated operons:
Operon hrcA-grpE-dnaK-dnaJ
  Sites: TTAGCACTCTACTTGAACAATTGCTAA at -91 (score 6.4); TTAGCACAGAAGAAAGAAGAGTGCTAA at -43 (score 6.3)
  hrcA (LJ1481): Heat shock response transcriptional regulator HrcA, HrcA family
  grpE (LJ1480): Heat shock protein GrpE
  dnaK (LJ1479): Chaperone protein DnaK
  dnaJ (LJ1478): Chaperone protein DnaJ
Operon clpL
  Site: TTAGCACTCATATATCAAGAGTGCTAA at -70 (score 7.6)
  clpL (LJ0815): ATP-dependent Clp protease, ATP-binding subunit
Operon groS-groL
  Sites: TTAGCACTCTGATGATAAAAGTGCTAA at -155 (score 6.9); TTAGCACTTATAATATATGAGTGCTAA at -70 (score 7)
  groS (LJ0460): Heat shock protein 60 family co-chaperone GroES
  groL (LJ0461): Heat shock protein 60 family chaperone GroEL
Operon clpC
  Site: TTAGCACTTATAACTTATGAGTGCTAA at -58 (score 6.7)
  clpC (LJ1775): ATP-dependent Clp protease ATP-binding subunit ClpA
Operon hsp
  Site: TTAGCACCGTTCTAATTAGTGTGCTAA at -78 (score 5.9)
  hsp (LJ0181): Small heat shock protein
Operon clpP
  Site: TTAGCACTGTACTTATTAGAGTGCTAA at -49 (score 6.9)
  clpP (LJ0869): ATP-dependent Clp protease proteolytic subunit (EC 3.4.21.92)

Biological process: Heat shock response
Effector: Heat shock
Regulator family: HrcA
Regulator locus tag: LJ1481
Regulog: HrcA - Lactobacillaceae
